acetyleugenol
Homo sapiens, Comparative Toxicogenomics Database, MeSH C081939

Acetyleugenol results in increased activity of protein:
- AHR (PMID 29191726)

Acetyleugenol results in increased expression of mRNA:
- CYP1A1 (PMID 29191726)

Interactions in context:
- acetyleugenol inhibits the reaction [Tetrachlorodibenzodioxin results in increased activity of AHR protein] (PMID 29191726)
- [Eugenol co-treated with acetyleugenol] inhibits the reaction [Tetrachlorodibenzodioxin results in increased activity of AHR protein] (PMID 29191726)
- [Eugenol co-treated with acetyleugenol] results in increased activity of AHR protein (PMID 29191726)
- acetyleugenol inhibits the reaction [Tetrachlorodibenzodioxin results in increased expression of CYP1A1 mRNA] (PMID 29191726)
